Dgat1: innate immunity interactions
Curated in InnateDB. Organism: Mus musculus.

- Stat4 interacts with Dgat1 (transcriptional regulation; Dgat1 dna). chromatin immunoprecipitation array, CD4-positive helper T cell, PMID 19710469